Two-component system (links and references)
KEGG reference pathway map02020

Modules
* Vancomycin resistance, D-Ala-D-Lac type (M00651)
* Vancomycin resistance, D-Ala-D-Ser type (M00652)

Related pathways
* Oxidative phosphorylation (map00190)
* Photosynthesis (map00195)
* Peptidoglycan biosynthesis (map00550)
* Nitrogen metabolism (map00910)
* Bacterial chemotaxis (map02030)
* Flagellar assembly (map02040)
* Bacterial secretion system (map03070)
* MAPK signaling pathway - yeast (map04011)
* Cell cycle - Caulobacter (map04112)

Cross-references
* GO: 0000160

References
* Yamamoto K et al. Functional characterization in vitro of all two-component signal transduction systems from Escherichia coli. J Biol Chem 280:1448-56 (2005) doi:10.1074/jbc.M410104200
* Abdel-Fattah WR et al. Bacillus subtilis phosphorylated PhoP: direct activation of the E(sigma)A- and repression of the E(sigma)E-responsive phoB-PS+V promoters during pho response. J Bacteriol 187:5166-78 (2005) doi:10.1128/JB.187.15.5166-5178.2005
* Navarre WW et al. Co-regulation of Salmonella enterica genes required for virulence and resistance to antimicrobial peptides by SlyA and PhoP/PhoQ. Mol Microbiol 56:492-508 (2005) doi:10.1111/j.1365-2958.2005.04553.x
* Cai SJ and Inouye M. EnvZ-OmpR interaction and osmoregulation in Escherichia coli. J Biol Chem 277:24155-61 (2002) doi:10.1074/jbc.M110715200
* Batchelor E et al. The Escherichia coli CpxA-CpxR envelope stress response system regulates expression of the porins ompF and ompC. J Bacteriol 187:5723-31 (2005) doi:10.1128/JB.187.16.5723-5731.2005
* Nagakubo S et al. The putative response regulator BaeR stimulates multidrug resistance of Escherichia coli via a novel multidrug exporter system, MdtABC. J Bacteriol 184:4161-7 (2002) doi:10.1128/JB.184.15.4161-4167.2002
* Hagiwara D et al. A Genome-wide view of the Escherichia coli BasS-BasR two-component system implicated in iron-responses. Biosci Biotechnol Biochem 68:1758-67 (2004) doi:10.1271/bbb.68.1758
* Munson GP et al. Identification of a copper-responsive two-component system on the chromosome of Escherichia coli K-12. J Bacteriol 182:5864-71 (2000) doi:10.1128/JB.182.20.5864-5871.2000
* Sperandio V et al. Quorum sensing Escherichia coli regulators B and C (QseBC): a novel two-component regulatory system involved in the regulation of flagella and motility by quorum sensing in E. coli. Mol Microbiol 43:809-21 (2002) doi:10.1046/j.1365-2958.2002.02803.x
* Epstein W. The roles and regulation of potassium in bacteria. Prog Nucleic Acid Res Mol Biol 75:293-320 (2003) doi:10.1016/S0079-6603(03)75008-9
* Ansaldi M et al. The TorR high-affinity binding site plays a key role in both torR autoregulation and torCAD operon expression in Escherichia coli. J Bacteriol 182:961-6 (2000) doi:10.1128/JB.182.4.961-966.2000
* Malpica R et al. Identification of a quinone-sensitive redox switch in the ArcB sensor kinase. Proc Natl Acad Sci U S A 101:13318-23 (2004) doi:10.1073/pnas.0403064101
* Widenhorn KA et al. Genetic regulation of the tricarboxylate transport operon (tctI) of Salmonella typhimurium. J Bacteriol 171:4436-41 (1989) PMID:2666399
* Hyyrylainen HL et al. A novel two-component regulatory system in Bacillus subtilis for the survival of severe secretion stress. Mol Microbiol 41:1159-72 (2001) doi:10.1046/j.1365-2958.2001.02576.x
* Zhang X and Hulett FM. ResD signal transduction regulator of aerobic respiration in Bacillus subtilis: ctaA promoter regulation. Mol Microbiol 37:1208-19 (2000) doi:10.1046/j.1365-2958.2000.02076.x
* Senadheera MD et al. A VicRK signal transduction system in Streptococcus mutans affects gtfBCD, gbpB, and ftf expression, biofilm formation, and genetic competence development. J Bacteriol 187:4064-76 (2005) doi:10.1128/JB.187.12.4064-4076.2005
* He H and Zahrt TC. Identification and characterization of a regulatory sequence recognized by Mycobacterium tuberculosis persistence regulator MprA. J Bacteriol 187:202-12 (2005) doi:10.1128/JB.187.1.202-212.2005
* Hutchings MI. Unusual two-component signal transduction pathways in the actinobacteria. Adv Appl Microbiol 61:1-26 (2007) doi:10.1016/S0065-2164(06)61001-0
* Kramer R. Osmosensing and osmosignaling in Corynebacterium glutamicum. Amino Acids 37:487-97 (2009) doi:10.1007/s00726-009-0271-6
* Eraso JM and Kaplan S. Oxygen-insensitive synthesis of the photosynthetic membranes of Rhodobacter sphaeroides: a mutant histidine kinase. J Bacteriol 177:2695-706 (1995) PMID:7751278
* Haydel SE et al. In vitro evidence of two-component system phosphorylation between the Mycobacterium tuberculosis TrcR/TrcS proteins. Microb Pathog 26:195-206 (1999) doi:10.1006/mpat.1998.0265
* Quisel JD et al. In vivo effects of sporulation kinases on mutant Spo0A proteins in Bacillus subtilis. J Bacteriol 183:6573-8 (2001) doi:10.1128/JB.183.22.6573-6578.2001
* Kaspar S and Bott M. The sensor kinase CitA (DpiB) of Escherichia coli functions as a high-affinity citrate receptor. Arch Microbiol 177:313-21 (2002) doi:10.1007/s00203-001-0393-z
* Janausch IG et al. Function of DcuS from Escherichia coli as a fumarate-stimulated histidine protein kinase in vitro. J Biol Chem 277:39809-14 (2002) doi:10.1074/jbc.M204482200
* Brunskill EW and Bayles KW. Identification and molecular characterization of a putative regulatory locus that affects autolysis in Staphylococcus aureus. J Bacteriol 178:611-8 (1996) PMID:8550490
* Fujimoto DF et al. Analysis of genetic elements controlling Staphylococcus aureus lrgAB expression: potential role of DNA topology in SarA regulation. J Bacteriol 182:4822-8 (2000) doi:10.1128/JB.182.17.4822-4828.2000
* Dufour P et al. High genetic variability of the agr locus in Staphylococcus species. J Bacteriol 184:1180-6 (2002) doi:10.1128/JB.184.4.1180-1186.2002
* Rabin RS and Stewart V. Dual response regulators (NarL and NarP) interact with dual sensors (NarX and NarQ) to control nitrate- and nitrite-regulated gene expression in Escherichia coli K-12. J Bacteriol 175:3259-68 (1993) PMID:8501030
* Chiang RC et al. 'Locked-on' and 'locked-off' signal transduction mutations in the periplasmic domain of the Escherichia coli NarQ and NarX sensors affect nitrate- and nitrite-dependent regulation by NarL and NarP. Mol Microbiol 24:1049-60 (1997) PMID:9220011
* Verhamme DT et al. Cooperativity in signal transfer through the Uhp system of Escherichia coli. J Bacteriol 184:4205-10 (2002) doi:10.1128/JB.184.15.4205-4210.2002
* Hagiwara D et al. Genome-wide analyses revealing a signaling network of the RcsC-YojN-RcsB phosphorelay system in Escherichia coli. J Bacteriol 185:5735-46 (2003) doi:10.1128/JB.185.19.5735-5746.2003
* Hirakawa H et al. Beta-lactam resistance modulated by the overexpression of response regulators of two-component signal transduction systems in Escherichia coli. J Antimicrob Chemother 52:576-82 (2003) doi:10.1093/jac/dkg406
* Suzuki K et al. Regulatory circuitry of the CsrA/CsrB and BarA/UvrY systems of Escherichia coli. J Bacteriol 184:5130-40 (2002) doi:10.1128/JB.184.18.5130-5140.2002
* Kato A et al. Transcription of emrKY is regulated by the EvgA-EvgS two-component system in Escherichia coli K-12. Biosci Biotechnol Biochem 64:1203-9 (2000) doi:10.1271/bbb.64.1203
* Ansaldi M and Dubnau D. Diversifying selection at the Bacillus quorum-sensing locus and determinants of modification specificity during synthesis of the ComX pheromone. J Bacteriol 186:15-21 (2004) doi:10.1128/JB.186.1.15-21.2004
* Gabdrakhmanova L et al. Salt stress induction of glutamyl endopeptidase biosynthesis in Bacillus intermedius. Microbiol Res 160:233-42 (2005) doi:10.1016/j.micres.2004.05.005
* Aguilar PS et al. Molecular basis of thermosensing: a two-component signal transduction thermometer in Bacillus subtilis. EMBO J 20:1681-91 (2001) doi:10.1093/emboj/20.7.1681
* Kuroda M et al. Two-component system VraSR positively modulates the regulation of cell-wall biosynthesis pathway in Staphylococcus aureus. Mol Microbiol 49:807-21 (2003) doi:10.1046/j.1365-2958.2003.03599.x
* Saini DK et al. DevR-DevS is a bona fide two-component system of Mycobacterium tuberculosis that is hypoxia-responsive in the absence of the DNA-binding domain of DevR. Microbiology 150:865-75 (2004) doi:10.1099/mic.0.26218-0
* Fedtke I et al. The nitrate reductase and nitrite reductase operons and the narT gene of Staphylococcus carnosus are positively controlled by the novel two-component system NreBC. J Bacteriol 184:6624-34 (2002) doi:10.1128/JB.184.23.6624-6634.2002
* Shiau SP et al. Effects of insertions and deletions in glnG (ntrC) of Escherichia coli on nitrogen regulator I-dependent DNA binding and transcriptional activation. J Bacteriol 175:190-9 (1993) PMID:8416895
* Leonhartsberger S et al. The hydH/G Genes from Escherichia coli code for a zinc and lead responsive two-component regulatory system. J Mol Biol 307:93-105 (2001) doi:10.1006/jmbi.2000.4451
* Lioliou EE and Kyriakidis DA. The role of bacterial antizyme: From an inhibitory protein to AtoC transcriptional regulator. Microb Cell Fact 3:8 (2004) doi:10.1186/1475-2859-3-8
* Yamamoto K and Ishihama A. Transcriptional response of Escherichia coli to external copper. Mol Microbiol 56:215-27 (2005) doi:10.1111/j.1365-2958.2005.04532.x
* Ashby MK and Mullineaux CW. Cyanobacterial ycf27 gene products regulate energy transfer from phycobilisomes to photosystems I and II. FEMS Microbiol Lett 181:253-60 (1999) doi:10.1111/j.1574-6968.1999.tb08852.x
* Lopez-Maury L et al. A two-component signal transduction system involved in nickel sensing in the cyanobacterium Synechocystis sp. PCC 6803. Mol Microbiol 43:247-56 (2002) doi:10.1046/j.1365-2958.2002.02741.x
* Glover RT et al. The two-component regulatory system senX3-regX3 regulates phosphate-dependent gene expression in Mycobacterium smegmatis. J Bacteriol 189:5495-503 (2007) doi:10.1128/JB.00190-07
* Hsiao HY et al. Control of photosynthetic and high-light-responsive genes by the histidine kinase DspA: negative and positive regulation and interactions between signal transduction pathways. J Bacteriol 186:3882-8 (2004) doi:10.1128/JB.186.12.3882-3888.2004
* Mutsuda M et al. Biochemical properties of CikA, an unusual phytochrome-like histidine protein kinase that resets the circadian clock in Synechococcus elongatus PCC 7942. J Biol Chem 278:19102-10 (2003) doi:10.1074/jbc.M213255200
* Yeh KC et al. A cyanobacterial phytochrome two-component light sensory system. Science 277:1505-8 (1997) PMID:9278513
* Niu S et al. Salmonella typhimurium pgtB mutants conferring constitutive expression of phosphoglycerate transporter pgtP independent of pgtC. J Bacteriol 177:4297-302 (1995) PMID:7635815
* Takai N et al. A KaiC-associating SasA-RpaA two-component regulatory system as a major circadian timing mediator in cyanobacteria. Proc Natl Acad Sci U S A 103:12109-14 (2006) doi:10.1073/pnas.0602955103
* Janausch IG et al. C4-dicarboxylate carriers and sensors in bacteria. Biochim Biophys Acta 1553:39-56 (2002) doi:10.1016/S0005-2728(01)00233-X
* Zhou YF et al. C4-dicarboxylates sensing mechanism revealed by the crystal structures of DctB sensor domain. J Mol Biol 383:49-61 (2008) doi:10.1016/j.jmb.2008.08.010
* Novick RP and Jiang D. The staphylococcal saeRS system coordinates environmental signals with agr quorum sensing. Microbiology 149:2709-17 (2003) doi:10.1099/mic.0.26575-0
* Leech AJ et al. The NtrC family regulator AlgB, which controls alginate biosynthesis in mucoid Pseudomonas aeruginosa, binds directly to the algD promoter. J Bacteriol 190:581-9 (2008) doi:10.1128/JB.01307-07
* Paul R et al. Allosteric regulation of histidine kinases by their cognate response regulator determines cell fate. Cell 133:452-61 (2008) doi:10.1016/j.cell.2008.02.045
* Whitchurch CB et al. Characterization of a complex chemosensory signal transduction system which controls twitching motility in Pseudomonas aeruginosa. Mol Microbiol 52:873-93 (2004) doi:10.1111/j.1365-2958.2004.04026.x
* Yoshihara S and Ikeuchi M. Phototactic motility in the unicellular cyanobacterium Synechocystis sp. PCC 6803. Photochem Photobiol Sci 3:512-8 (2004) doi:10.1039/b402320j
* Ogawa T et al. A two-component signal transduction pathway regulates manganese homeostasis in Synechocystis 6803, a photosynthetic organism. J Biol Chem 277:28981-6 (2002) doi:10.1074/jbc.M204175200
* Yamaguchi K et al. A two-component Mn2+-sensing system negatively regulates expression of the mntCAB operon in Synechocystis. Plant Cell 14:2901-13 (2002) doi:10.1105/tpc.006262
* Mascher T et al. Antibiotic-inducible promoter regulated by the cell envelope stress-sensing two-component system LiaRS of Bacillus subtilis. Antimicrob Agents Chemother 48:2888-96 (2004) doi:10.1128/AAC.48.8.2888-2896.2004
* Hyyrylainen HL et al. Transcriptome analysis of the secretion stress response of Bacillus subtilis. Appl Microbiol Biotechnol 67:389-96 (2005) doi:10.1007/s00253-005-1898-1
* Serizawa M and Sekiguchi J. The Bacillus subtilis YdfHI two-component system regulates the transcription of ydfJ, a member of the RND superfamily. Microbiology 151:1769-78 (2005) doi:10.1099/mic.0.27619-0
* Ohki R et al. The BceRS two-component regulatory system induces expression of the bacitracin transporter, BceAB, in Bacillus subtilis. Mol Microbiol 49:1135-44 (2003) doi:10.1046/j.1365-2958.2003.03653.x
* Ogura M et al. The Bacillus subtilis NatK-NatR two-component system regulates expression of the natAB operon encoding an ABC transporter for sodium ion extrusion. Microbiology 153:667-75 (2007) doi:10.1099/mic.0.2006/003673-0
* Yamamoto H et al. The CitST two-component system regulates the expression of the Mg-citrate transporter in Bacillus subtilis. Mol Microbiol 37:898-912 (2000) doi:10.1046/j.1365-2958.2000.02055.x
* Satomura T et al. Enhancement of glutamine utilization in Bacillus subtilis through the GlnK-GlnL two-component regulatory system. J Bacteriol 187:4813-21 (2005) doi:10.1128/JB.187.14.4813-4821.2005
* Doan T et al. The Bacillus subtilis ywkA gene encodes a malic enzyme and its transcription is activated by the YufL/YufM two-component system in response to malate. Microbiology 149:2331-43 (2003) doi:10.1099/mic.0.26256-0
* Tanaka K et al. The Bacillus subtilis YufLM two-component system regulates the expression of the malate transporters MaeN (YufR) and YflS, and is essential for utilization of malate in minimal medium. Microbiology 149:2317-29 (2003) doi:10.1099/mic.0.26257-0
* Asai K et al. Regulation of the transport system for C4-dicarboxylic acids in Bacillus subtilis. Microbiology 146 ( Pt 2):263-71 (2000) doi:10.1099/00221287-146-2-263
* Hamblin MJ et al. Sequence analysis and interposon mutagenesis of a sensor-kinase (DctS) and response-regulator (DctR) controlling synthesis of the high-affinity C4-dicarboxylate transport system in Rhodobacter capsulatus. Mol Gen Genet 237:215-24 (1993) PMID:8455557
* Forward JA et al. TRAP transporters: a new family of periplasmic solute transport systems encoded by the dctPQM genes of Rhodobacter capsulatus and by homologs in diverse gram-negative bacteria. J Bacteriol 179:5482-93 (1997) PMID:9287004
* Martin B et al. Independent evolution of competence regulatory cascades in streptococci? Trends Microbiol 14:339-45 (2006) doi:10.1016/j.tim.2006.06.007
* Hensel M et al. The genetic basis of tetrathionate respiration in Salmonella typhimurium. Mol Microbiol 32:275-87 (1999) doi:10.1046/j.1365-2958.1999.01345.x
* Guvener ZT and Harwood CS. Subcellular location characteristics of the Pseudomonas aeruginosa GGDEF protein, WspR, indicate that it produces cyclic-di-GMP in response to growth on surfaces. Mol Microbiol 66:1459-73 (2007) doi:10.1111/j.1365-2958.2007.06008.x
* Bantinaki E et al. Adaptive divergence in experimental populations of Pseudomonas fluorescens. III. Mutational origins of wrinkly spreader diversity. Genetics 176:441-53 (2007) doi:10.1534/genetics.106.069906
* Jiang M et al. Multiple histidine kinases regulate entry into stationary phase and sporulation in Bacillus subtilis. Mol Microbiol 38:535-42 (2000) doi:10.1046/j.1365-2958.2000.02148.x
* Jenal U. The role of proteolysis in the Caulobacter crescentus cell cycle and development. Res Microbiol 160:687-95 (2009) doi:10.1016/j.resmic.2009.09.006
* Jenal U and Galperin MY. Single domain response regulators: molecular switches with emerging roles in cell organization and dynamics. Curr Opin Microbiol 12:152-60 (2009) doi:10.1016/j.mib.2009.01.010
* Drepper T et al. Cross-talk towards the response regulator NtrC controlling nitrogen metabolism in Rhodobacter capsulatus. FEMS Microbiol Lett 258:250-6 (2006) doi:10.1111/j.1574-6968.2006.00228.x
* Pawlowski K et al. Characterization of a novel Azorhizobium caulinodans ORS571 two-component regulatory system, NtrY/NtrX, involved in nitrogen fixation and metabolism. Mol Gen Genet 231:124-38 (1991) PMID:1661370
* Chatterjee S et al. Living in two worlds: the plant and insect lifestyles of Xylella fastidiosa. Annu Rev Phytopathol 46:243-71 (2008) doi:10.1146/annurev.phyto.45.062806.094342
* Dow M. Diversification of the function of cell-to-cell signaling in regulation of virulence within plant pathogenic xanthomonads. Sci Signal 1:pe23 (2008) doi:10.1126/stke.121pe23
* Colnaghi Simionato AV et al. Characterization of a putative Xylella fastidiosa diffusible signal factor by HRGC-EI-MS. J Mass Spectrom 42:1375-81 (2007) doi:10.1002/jms.1325
* Miller LD et al. Diversity in bacterial chemotactic responses and niche adaptation. Adv Appl Microbiol 66:53-75 (2009) doi:10.1016/S0065-2164(08)00803-4
* Eder S et al. A Bacillus subtilis secreted phosphodiesterase/alkaline phosphatase is the product of a Pho regulon gene, phoD. Microbiology 142 ( Pt 8):2041-7 (1996) PMID:8760916
* PubMed ids linked to this entry: 10089160, 10231485, 10585546, 10648521, 10708364, 10923791, 10940023, 10972810, 10972837, 11004187, 11069677, 11243806, 11285232, 11555295, 11673427, 11803016, 11807079, 11849552, 11889485, 11929534, 11973328, 12039966, 12107133, 12107138, 12167640, 12193630, 12417709, 12426351, 12626498, 12864861, 12890034, 12949159, 12949160, 12951338, 13129944, 14523104, 14604015, 14679219, 15073296, 15101991, 15170479, 15175302, 15200682, 15273097, 15322361, 15326287, 15522865, 15601704, 15773991, 15813739, 15856219, 15937169, 15941986, 15995196, 16030210, 16035234, 16077119, 1661370, 16640581, 16820295, 16882723, 17322186, 17339222, 17448786, 17526710, 17902112, 17981963, 18028314, 18422428, 18455986, 18506032, 18725229, 19203648, 19246239, 19308662, 19781638, 2666399, 7635815, 7751278, 8416895, 8455557, 8501030, 8550490, 8760916, 9220011, 9278513, 9287004
